Pathway figure: Amino acid producing elementary flux patterns
Paper: Can the whole be less than the sum of its parts? Pathway analysis in genome-scale metabolic networks using elementary flux patterns. Christoph Kaleta, et al. Genome Res. 2009 Oct;19(10):1872-1883. PMC2765277, F5
Automatic matches of the figure's words to Homo sapiens gene names (unchecked): MAL, GLS, CIT, ASIP

Caption: Amino acid producing elementary flux patterns. (A) Alanine; (B–D) aspartate; (E–H) glutamate. Black reactions belong to the elementary flux pattern; gray reactions are the remaining reactions of the subsystem. A list of abbreviations can be found in Supplemental materials S2 and S3.
